ciglitazone
Bos taurus, Comparative Toxicogenomics Database, MeSH C039671

Interactions in context:
- ciglitazone results in decreased activity of and results in decreased phosphorylation of RPS6KB1 protein (PMID 16825603)
